Reaction: Unknown (MNXM1104963) = 5-Fluoro-beta-L-gulosyl fluoride (MNXM166543) + H2O (WATER)
Not balanced or not checked.

The same reaction in each source database:
- SABIO-RK: H2O + 5-Fluoro-beta-L-gulosyl fluoride = Unknown

Names: mannosyl-oligosaccharide 1,3-1,6-alpha-mannosidase
EC numbers: 3.2.1.114 (mannosyl-oligosaccharide 1,3-1,6-alpha-mannosidase)
Source identifiers: SABIO-RK 7262
MetaNetX MNXR133333
